MIBiG BGC0002754: hectoramide B

Organism: Moorena producens JHB (NCBI taxon 1454205)
Biosynthetic class: NRPS, Type I
Locus: CP017708.2, positions 3909711-3971211. Evidence linking the locus to the compound: Correlation of genomic and metabolomic data; Homology-based prediction
Annotation: completeness complete, quality questionable.

Compounds
- hectoramide B: C34H50N4O7, 626.3700 Da; SMILES CN([C@@H](CC1=CC=C(C=C1)OC)C(O[C@H](C(N([C@H](C(N(C)[C@@H](C(C)C)C(N)=O)=O)C(C)C)C)=O)CC2=CC=C(C=C2)OC)=O)C; structure evidence: MS/MS; NMR

Genes, in cluster order
- BJP36_15380 (AOY81076.1; 295 aa, + strand): hypothetical protein
- BJP36_15385 (AOY84701.2; 132 aa, - strand): ATP-binding protein
- BJP36_15390 (AOY84702.1; 329 aa, - strand): sugar transferase. predicted role: biosynthetic, additional; domains Bac_transf
- BJP36_15395 (AOY81077.1; 259 aa, + strand): 7-carboxy-7-deazaguanine synthase QueE. predicted role: biosynthetic, additional; domains Fer4_12, PF04055
- BJP36_39100 (WAN70074.1; 83 aa, - strand): hypothetical protein
- BJP36_15405 (AOY81079.1; 215 aa, - strand): DUF3318 domain-containing protein
- BJP36_15410 (AOY81080.2; 2257 aa, + strand): translocation/assembly module TamB domain-containing protein
- BJP36_15415 (AOY81081.1; 99 aa, - strand): hypothetical protein
- BJP36_39105 (WAN70075.1; 50 aa, - strand): hypothetical protein
- BJP36_39110 (WAN70076.1; 104 aa, + strand): hypothetical protein
- BJP36_39115 (75 aa, - strand): hypothetical protein
- BJP36_15430 (AOY84703.2; 274 aa, + strand): hypothetical protein. predicted role: biosynthetic, additional; domains PF00561
- BJP36_15435 (AOY81084.2; 728 aa, + strand): tetratricopeptide repeat protein. predicted role: regulatory
- BJP36_39120 (20 aa, - strand): IS701 family transposase
- BJP36_15445 (AOY81086.2; 72 aa, + strand): beta-ketoacyl synthase N-terminal-like domain-containing protein. predicted role: biosynthetic, additional; domains hyb_KS, tra_KS, ketoacyl-synt
- BJP36_15450 (AOY81087.1; 1891 aa, + strand): non-ribosomal peptide synthetase. predicted role: biosynthetic; domain order Condensation_LCL - AMP-binding - nMT - nMT - PCP
- BJP36_15455 (AOY81088.1; 2315 aa, + strand): SDR family NAD(P)-dependent oxidoreductase. predicted role: biosynthetic; domain order Condensation_LCL - AMP-binding - CAL_domain - PKS_KR - PCP
- BJP36_39125 (WAN70077.1; 1563 aa, + strand): amino acid adenylation domain-containing protein. predicted role: biosynthetic; domain order Condensation_LCL - AMP-binding - nMT - PCP
- BJP36_39130 (WAN70078.1; 1958 aa, + strand): amino acid adenylation domain-containing protein. predicted role: biosynthetic; domain order Condensation_LCL - AMP-binding - nMT - PCP
- BJP36_17830 (AOY81497.1; 129 aa, + strand): hypothetical protein
- proX (BJP36_17825, AOY81496.1; 346 aa, + strand): glycine betaine/L-proline ABC transporter substrate-binding protein ProX
- proB (BJP36_17820, AOY81495.1; 371 aa, - strand): glutamate 5-kinase. EC 2.7.2.11
- BJP36_17815 (AOY81494.1; 302 aa, + strand): MBL fold metallo-hydrolase
- BJP36_39135 (WAN70079.1; 60 aa, - strand): hypothetical protein
- BJP36_17810 (AOY81493.2; 276 aa, - strand): hypothetical protein
- BJP36_39140 (WAN70080.1; 56 aa, + strand): hypothetical protein
- BJP36_17805 (AOY81492.1; 446 aa, + strand): ABC transporter substrate-binding protein. predicted role: biosynthetic, additional
- BJP36_17800 (AOY81491.1; 293 aa, + strand): sugar ABC transporter permease. predicted role: transport
- BJP36_17795 (AOY81490.1; 292 aa, + strand): carbohydrate ABC transporter permease. predicted role: transport
- BJP36_17790 (AOY81489.2; 122 aa, - strand): hypothetical protein
- BJP36_17785 (AOY81488.2; 116 aa, + strand): four helix bundle protein
- BJP36_17780 (AOY81487.1; 394 aa, + strand): ABC transporter ATP-binding protein. predicted role: transport
- BJP36_17775 (AOY81486.1; 402 aa, + strand): hypothetical protein
- BJP36_17770 (AOY84739.2; 488 aa, + strand): hypothetical protein
- BJP36_39145 (WAN70081.1; 42 aa, + strand): hypothetical protein
- BJP36_17765 (AOY81485.1; 259 aa, + strand): hypothetical protein
- BJP36_39150 (WAN70082.1; 51 aa, - strand): hypothetical protein
- BJP36_39155 (WAN70083.1; 84 aa, + strand): hypothetical protein
- BJP36_17760 (AOY81484.1; 353 aa, - strand): catalase family protein

References: doi:10.1101/2023.07.06.547815